Mur regulon
Sulfitobacter sp. EE-36, RegPrecise 3

Biological process: Manganese homeostasis
Effector: Manganese ion, (Mn2+)
Regulator family: FUR
Regulator locus tag: EE36_12413
Regulog: Mur - Rhodobacterales
Regulator type: Transcription factor
Regulation mode: repressor
Size: 5 genes in 2 operons
Method: comparative genomics reconstruction; positions are relative to the first gene's start codon

Regulated operons:
Operon mur
  Site: AATGCGAATTAGTCGCATA at -109 (score 5)
  mur (EE36_12413): Manganese uptake regulation protein Mur
Operon sitA-sitB-sitC-sitD
  Site: TATGCGACTAATTCGCATT at -110 (score 5)
  sitA (EE36_12418): Manganese ABC transporter, periplasmic-binding protein SitA
  sitB (EE36_12423): Manganese ABC transporter, ATP-binding protein SitB
  sitC (EE36_12428): Manganese ABC transporter, inner membrane permease protein SitC
  sitD (EE36_12433): Manganese ABC transporter, inner membrane permease protein SitD
